# maguk tight junction
Organism: Homo sapiens
Source: OmniPath, functional category of intercellular communication
Parent category: intracellular intercellular related

Members (6):
MAGI1, MPP7, PALS1, TJP1, TJP2, TJP3